GAL4 (SGD:S000006169)
GO-CAM causal activity model. Organism: Saccharomyces cerevisiae S288C.

Annotated activities:
- GAL4 has DNA-binding transcription activator activity, RNA polymerase II-specific [direct assay: PMID 3080805]
- GAL4 has DNA-binding transcription factor activity, RNA polymerase II-specific [genetic interaction: PMID 14871930]
- GAL4 has DNA-binding transcription factor activity, RNA polymerase II-specific; input TRA1 [physical interaction: PMID 14871930]
- GAL4 has RNA polymerase II cis-regulatory region sequence-specific DNA binding [direct assay: PMID 3886158]
- GAL4 has RNA polymerase II-specific DNA-binding transcription factor binding [direct assay: PMID 14871930]
- GAL4 has RNA polymerase II-specific DNA-binding transcription factor binding; input TRA1 [physical interaction: PMID 14871930]
- GAL4 acts in positive regulation of transcription by RNA polymerase II (happens during cellular response to D-galactose) [direct assay, mutant phenotype: PMID 3886158, PMID 6350827]
- GAL4 acts in galactose metabolic process [mutant phenotype: PMID 6350827]
- GAL4 has zinc ion binding [automatically integrated combinatorial: PMID 30358795]
Other statements:
- GAL4 (located in nucleus) [direct assay: PMID 6091123]